Organism: Homo sapiens
Source: UniProt tissue, tissue

Members (11):
- CLDN23, CTBP1, FCRL3, FCRLA, IRAG2, KLHL6, MCM3AP, PAG1, SIT1, SPI1, ZBTB17

Category: Germinal center B-cells